Protein: Fyb1 (FYN binding protein 1)
Species: Mus musculus
Database: PhosphoSitePlus regulatory sites
Protein type: Adaptor/scaffold
UniProt: O35601

Modified sites with a known effect (1):
- Y807 phosphorylation: VDNDGEIyDDIADGC | domain hSH3 | function: molecular association, regulation | protein binding: Src iso1 (induced) | PMID 16020549
